Protein: ROS1 (ROS proto-oncogene 1, receptor tyrosine kinase)
Species: Homo sapiens
Database: PhosphoSitePlus regulatory sites
Protein type: EC 2.7.10.1; KINASE; Kinase, protein; Membrane protein, integral; Oncoprotein; Protein kinase, TK; Protein kinase, tyrosine (receptor)
UniProt: P08922

Modified sites with a known effect (2):
- Y2274 phosphorylation: KNREGLNyMVLATEC | function: molecular association, regulation | protein binding: SHP-1 (induced) | note: Mutation of Y2274 abolished ligand-dependent association of ROS with SHP-1. | PMID 15456853
- Y2334 phosphorylation: GKPEGLNyACLTHSG | function: molecular association, regulation | protein binding: SHP-1 (induced) | note: Mutation of Y2334 reduced constitutive association of ROS with SHP-1. | PMID 15456853
